Ligand: PLA2G2A
Organism: Homo sapiens
Protein name: Phospholipase A2, membrane associated

Receptors in cell-cell communication lists:
- EGFR (Epidermal growth factor receptor): listed by Cellinker (via LIANA), ConnectomeDB2025, LIANA consensus, NicheNet v2; PMID 28440478
- ERBB3 (Receptor tyrosine-protein kinase erbB-3): listed by Cellinker (via LIANA), ConnectomeDB2025, LIANA consensus, NicheNet v2; PMID 28440478
- ITGA4 (Integrin alpha-4): listed by ConnectomeDB2025, LIANA consensus, NicheNet v2, connectomeDB2020; secreted ligand; PMID 25398877, 18635536
- ITGA5 (Integrin alpha-5): listed by ConnectomeDB2025, LIANA consensus, NicheNet v2, connectomeDB2020; secreted ligand; PMID 25398877
- ITGAV (Integrin alpha-V): listed by ConnectomeDB2025, LIANA consensus, NicheNet v2, connectomeDB2020; secreted ligand; PMID 25398877, 18635536
- ITGB1 (Integrin beta-1): listed by ConnectomeDB2025, LIANA consensus, NicheNet v2, connectomeDB2020; secreted ligand; PMID 25398877, 18635536
- ITGB3 (Integrin beta-3): listed by ConnectomeDB2025, LIANA consensus, NicheNet v2, connectomeDB2020; secreted ligand; PMID 25398877, 18635536
- ERBB2 (Receptor tyrosine-protein kinase erbB-2): listed by ConnectomeDB2025; PMID 28440478
- ITGB1+ITGA4: listed by CellPhoneDB v5; Cell adhesion by Phospholipase; ligand-receptor
- ITGB1+ITGA5: listed by CellPhoneDB v5; Cell adhesion by Phospholipase; ligand-receptor